Reaction: 1-octadec-9-enoyl-sn-glycerol 3-phosphate (MNXM145555) + TG(18:1(9Z)/18:1(11Z)/18:1(9Z))[iso3] (MNXM85618) = 1,2-Diacyl-sn-glycerol (1-(9Z)-octadecenoyl,2-(11Z)-octadecenoyl, 18:1(9Z)/18:1(11Z)) (MNXM145573) + 1,2-di-(9Z)-octadecenoyl-sn-glycerol 3-phosphate (MNXM145676)
Not balanced or not checked.
Compounds:
- 1-octadec-9-enoyl-sn-glycerol 3-phosphate (MNXM145555; biggM:1odec9eg3p)
- TG(18:1(9Z)/18:1(11Z)/18:1(9Z))[iso3] (MNXM85618; chebi:88970), C57H104O6, charge 0, SMILES CCCCCC/C=C\CCCCCCCCCC(=O)OC(COC(=O)CCCCCCC/C=C\CCCCCCCC)COC(=O)CCCCCCC/C=C\CCCCCCCC
- 1,2-Diacyl-sn-glycerol (1-(9Z)-octadecenoyl,2-(11Z)-octadecenoyl, 18:1(9Z)/18:1(11Z)) (MNXM145573; biggM:12dgr1819Z18111Z)
- 1,2-di-(9Z)-octadecenoyl-sn-glycerol 3-phosphate (MNXM145676; biggM:pa1819Z1819Z)

The same reaction in each source database:
- BiGG: 1-octadec-9-enoyl-sn-glycerol 3-phosphate + Triacylglycerol (18:1(9Z)/18:1(11Z)/18:1(9Z)) = 1,2-Diacyl-sn-glycerol (1-(9Z)-octadecenoyl,2-(11Z)-octadecenoyl, 18:1(9Z)/18:1(11Z)) + 1,2-di-(9Z)-octadecenoyl-sn-glycerol 3-phosphate
- ModelSEED: 1,2-Diacyl-sn-glycerol (1-(9Z)-octadecenoyl,2-(11Z)-octadecenoyl, 18:1(9Z)/18:1(11Z)) + 1,2-di-(9Z)-octadecenoyl-sn-glycerol 3-phosphate = 1-octadec-9-enoyl-sn-glycerol 3-phosphate + Triacylglycerol (18:1(9Z)/18:1(11Z)/18:1(9Z))

Names: Phospholipid: diacylglycerol acyltransferase (18:1(9Z)); phospholipid: diacylglycerol acyltransferase (18:1(9Z)); R_PLDAGAT1819Z18111Z1819Z4

Source identifiers: BiGG PLDAGAT1819Z18111Z1819Z4, ModelSEED rxn35074
MetaNetX MNXR102954
